MNXR97706: Dolichol kinase

Reaction: CDP (MNXM1102191) + Dolichol phosphate (MNXM51499) = CTP (MNXM1103718) + Dolichol (MNXM737450)
Not balanced or not checked.
Compounds:
- CDP (MNXM1102191; chebi:58069), C9H12N3O11P2, charge -3, SMILES NC1=NC(=O)N([C@@H]2O[C@H](COP(=O)([O-])OP(=O)([O-])[O-])[C@@H](O)[C@H]2O)C=C1
- Dolichol phosphate (MNXM51499; hmdb:HMDB0006353), C15H29O4P, charge 0, SMILES CC(C)=CCC/C(C)=C/CCC(C)CCOP(=O)(O)O
- CTP (MNXM1103718; chebi:37563), C9H12N3O14P3, charge -4, SMILES NC1=NC(=O)N([C@@H]2O[C@H](COP(=O)([O-])OP(=O)([O-])OP(=O)([O-])[O-])[C@@H](O)[C@H]2O)C=C1
- Dolichol (MNXM737450; biggM:dolichol)
EC numbers: 2.7.1.108 (dolichol kinase)

The same reaction in each source database:
- BiGG DOLK (Dolichol kinase): CDP C9H12N3O11P2 + H+ + Dolichol phosphate C15H27O4P = CTP C9H12N3O14P3 + Dolichol C15H28O
